Reaction: Dopamine glucuronide (MNXM1105746) [side 1] + H(+) (MNXM1) [side 2] + ADP (MNXM40333) [side 2] + phosphate (MNXM9) [side 2] = Dopamine glucuronide (MNXM1105746) [side 2] + ATP (MNXM3) [side 2] + H2O (WATER) [side 2]
Mass and charge balanced. Transport between compartments.
Compounds:
- Dopamine glucuronide (MNXM1105746; chebi:88776), C14H19NO8, charge 0, SMILES NCCC1=CC(O)=C(O[C@@H]2O[C@H](C(=O)O)[C@@H](O)[C@H](O)[C@H]2O)C=C1
- H(+) (MNXM1; mnx:PROTON), H, charge 1, SMILES [H+]
- ADP (MNXM40333; chebi:456216), C10H12N5O10P2, charge -3, SMILES NC1=NC=NC2=C1N=CN2[C@@H]1O[C@H](COP(=O)([O-])OP(=O)([O-])[O-])[C@@H](O)[C@H]1O
- phosphate (MNXM9; chebi:43474), HO4P, charge -2, SMILES [H]OP(=O)([O-])[O-]
- ATP (MNXM3; chebi:30616), C10H12N5O13P3, charge -4, SMILES NC1=NC=NC2=C1N=CN2[C@@H]1O[C@H](COP(=O)([O-])OP(=O)([O-])OP(=O)([O-])[O-])[C@@H](O)[C@H]1O
- H2O (WATER; mnx:WATER), H2O, charge 0, SMILES [H]O[H]

The same reaction in each source database:
- BiGG: ADP C10H12N5O10P2 [cytosol] + H+ [cytosol] + Phosphate [cytosol] + Dopamine-4-O-Glucuronide [extracellular] = ATP C10H12N5O13P3 [cytosol] + H2O H2O [cytosol] + Dopamine-4-O-Glucuronide [cytosol]
- VMH: Water [cytosol] + ATP [cytosol] + Dopamine-4-O-Glucuronide [cytosol] => h [cytosol] + ADP [cytosol] + hydrogenphosphate [cytosol] + Dopamine-4-O-Glucuronide [extracellular]

Names: Dopamine 4-O-Glucuronide Transport

Source identifiers: BiGG DOPA4GLCURt, VMH DOPA4GLCURt
MetaNetX MNXR155995
